SCF(TIR1) ubiquitin ligase complex, variant CUL2-RBX1A-ASK17
Organism: Arabidopsis thaliana
Complex Portal accession: CPX-1573
Also called: CRL1 complex; Cullin-RING Ligase 1 complex; Cullin-RING ubiquitin Ligase 1 complex; Cullin-Really Interesting New Gene E3 Ligase 1; Cullin-RING E3 ubiquitin ligase 1; SCF-TIR1 ubiquitin-ligase complex
Assembly: Heterotetramer

SCF-TIR1 is a member of the SCF (Skp1-Cullin-F-box) E3 ubiquitin ligase family, which catalyse the last step of ubiquitination cascade, promoting transfer of ubiquitin from an E2 enzyme to form a covalent bond with a substrate lysine. It perceives auxin signal and degrades Aux/IAA transcription repressors.

Properties: CUL2 is elongated and functions as a scaffold in the complex. ASK17 binds to the N-terminal region of CUL2 and acts as an adapter recruiting the F-box protein TIR1 which binds to indole-3-acetic acid (IAA) and the substrate, Aux/IAA transcription repressors. RBX1A binds to the C-terminal cullin-homology domain of CUL2 and recruits E2 enzyme. The leucine-rich repeat domain of TIR1 contains an inositol hexakisphosphate co-factor and recognizes auxin and the Aux/IAA polypeptide substrate through a single surface pocket. Anchored to the base of the TIR1 pocket, auxin binds to a partially promiscuous site. Docked on top of auxin, the Aux/IAA substrate peptide occupies the rest of the TIR1 pocket and completely encloses the hormone-binding site. By filling in a hydrophobic cavity at the protein interface, auxin enhances the TIR1-substrate interactions by acting as a molecular glue.

Gene Ontology: response to auxin (GO:0009733); SCF ubiquitin ligase complex (GO:0019005); auxin-activated signaling pathway (GO:0009734)

Components:
1. myo-inositol hexakisphosphate (CHEBI:17401), 1 copy
2. zinc(2+) (CHEBI:29105), 3 copies
3. TIR1 (Protein TRANSPORT INHIBITOR RESPONSE 1, UniProt Q570C0), 1 copy
4. RBX1A (RING-box protein 1a, UniProt Q940X7), 1 copy
5. ASK17 (SKP1-like protein 17, UniProt Q9SL65), 1 copy
6. CUL2 (Cullin-2, UniProt Q9SRZ0), 1 copy

Ligands: indole-3-acetic acid (IAA) (CHEBI:16411)
EC: 2.3.2.27
Evidence: biological system reconstruction evidence based on inference from background scientific knowledge used in manual assertion (ECO:0005547)
References: PMID 17410169, PMID 21554755